PRTN3 (proteinase 3)
Signalling relations curated in SPIKE. Organism: Homo sapiens.

Upstream: SPI1 regulates (effect not stated) PRTN3 by transcription regulation [Sturrock 1996, PMID 8943304]
Interacts with: SMAD3 (Y2H) [PMID 15527767, 17145710]